ATP2A2: innate immunity interactions
Curated in InnateDB. Organism: Homo sapiens.

ADRB2 physically associates with ATP2A2 (physical association). affinity chromatography technology, epithelial cell, embryonic kidney cell line, PMID 23798571
RNF2 (RING1B) physically associates with ATP2A2 (physical association). anti bait coimmunoprecipitation, epithelial cell, prostate gland, PMID 24457600